# Glycine regulon

Organism: Ralstonia pickettii 12J
Source: RegPrecise 3
Regulator type: RNA regulatory element
Size: 5 genes in 2 operons
Method: comparative genomics reconstruction; positions are relative to the first gene's start codon

Regulated operons:
Operon gcvT-gcvH-gcvP-sdaA
  Element: CCATCCATCCGGGAG... at -366 (score 37.2); GACCGCACTCTGGAG... at -256 (score 24.2)
  gcvT (Rpic_3487): Aminomethyltransferase (glycine cleavage system T protein) (EC 2.1.2.10)
  gcvH (Rpic_3488): Glycine cleavage system H protein
  gcvP (Rpic_3489): Glycine dehydrogenase [decarboxylating] (glycine cleavage system P protein) (EC 1.4.4.2)
  sdaA (Rpic_3490): L-serine dehydratase (EC 4.3.1.17)
Operon dadA
  Element: GCAACACGCCGCAGG... at -252 (score 51.8); CGACTGCGAATCTGG... at -149 (score 43.8)
  dadA (Rpic_4307): D-amino acid dehydrogenase small subunit (EC 1.4.99.1)

Biological process: Glycine metabolism
Effector: Glycine
Regulator family: RF00504
Regulog: Glycine - Ralstonia
